# LexA regulon

Organism: Colwellia psychrerythraea 34H
Source: RegPrecise 3
Regulator type: Transcription factor
Regulation mode: repressor
Size: 15 genes in 12 operons
Method: comparative genomics reconstruction; positions are relative to the first gene's start codon

Regulated operons:
Operon recN
  Site: TACTGTATAAATTAACAGTT at -58 (score 6.2)
  recN (CPS_3825): DNA repair protein RecN
Operon lexA
  Sites: TCCTGTATATACTACCAGTA at -48 (score 5.5); TACTGTGTAAATTTACAGGC at -27 (score 5.3)
  lexA (CPS_0237): SOS-response repressor and protease LexA (EC 3.4.21.88)
Operon SSF52540
  Site: TACTGTACGTTTATACAGTA at -55 (score 5.8)
  SSF52540 (CPS_3201): hypothetical protein, P-loop containing nucleoside triphosphate hydrolase family
Operon ruvA-ruvB
  Site: TACTGTATAAATATATAGTG at -60 (score 5.7)
  ruvA (CPS_2116): Holliday junction DNA helicase RuvA
  ruvB (CPS_2117): Holliday junction DNA helicase RuvB
Operon dinB
  Site: TACTGTTTTTATATACAGTT at -38 (score 6)
  dinB (CPS_1040): DNA polymerase IV (EC 2.7.7.7)
Operon ruvC
  Site: TACTGTATATCAGTAATGTT at -115 (score 4.3)
  ruvC (CPS_2115): Crossover junction endodeoxyribonuclease RuvC (EC 3.1.22.4)
Operon uvrD
  Site: TACTGTAATAATAAACAGTA at -130 (score 5.9)
  uvrD (CPS_0080): ATP-dependent DNA helicase II
Operon yebG
  Site: AACTGTTTTTATATACAGCT at -127 (score 5.4)
  yebG (CPS_4298): SOS regulon DNA damage-inducible protein
Operon topB
  Site: AGCTGTACATAAAACCAGTA at -71 (score 5.3)
  topB (CPS_4792): DNA topoisomerase III (EC 5.99.1.2)
Operon umuD-umuC
  Site: TACTGTATTTATGTACAGTA at -35 (score 6.1)
  umuD (CPS_1635): DNA polymerase V, subunit UmuD
  umuC (CPS_1636): DNA polymerase V, subunit UmuC
Operon umuD-umuC
  Site: TACTGTATATAATTACAGTA at -35 (score 6.3)
  umuD (CPS_2683): DNA polymerase V, subunit UmuD
  umuC (CPS_2682): DNA polymerase V, subunit UmuC
Operon recA
  Site: TACTGTACGAACTTACAGTA at -68 (score 5.5)
  recA (CPS_4134): Recombinase A

Biological process: SOS response
Effector: DNA damage
Regulator family: LexA
Regulator locus tag: CPS_0237
Regulog: LexA - Alteromonadales
